MNXR196707: nicotine dehydrogenase

Reaction: 2 H(+) + 2 a reduced c-type cytochrome + N-methylmyosmine = 2 an oxidized c-type cytochrome + (S)-nicotine
Mass and charge balanced.
Compounds:
- H(+) (MNXM1; mnx:PROTON), H, charge 1, SMILES [H+]
- a reduced c-type cytochrome (MNXM731959; metacycM:Cytochromes-C-Reduced), C34H32FeN4O4S2*2, charge -2, SMILES [*]SC(C)C1=C(C)C2=CC3=C(C(C)S[*])C(C)=C4C=C5C(C)=C(CCC(=O)[O-])C6=[N+]5[Fe-2]5(N7C(=CC1=[N+]25)C(C)=C(CCC(=O)[O-])C7=C6)N43
- N-methylmyosmine (MNXM97579; chebi:193521), C10H13N2, charge 1, SMILES C[NH+]1CCC=C1C1=CN=CC=C1
- an oxidized c-type cytochrome (MNXM230; metacycM:Cytochromes-C-Oxidized), C34H32FeN4O4S2*2, charge -1, SMILES [*]SC(C)C1=C(C)C2=CC3=C(C(C)S[*])C(C)=C4C=C5C(C)=C(CCC(=O)[O-])C6=[N+]5[Fe-]5(N7C(=CC1=[N+]25)C(C)=C(CCC(=O)[O-])C7=C6)N43
- (S)-nicotine (MNXM727560; chebi:59806), C10H15N2, charge 1, SMILES C[NH+]1CCC[C@H]1C1=CN=CC=C1
EC numbers: 1.4.2.2 (nicotine dehydrogenase)

The same reaction in each source database:
- MetaCyc RXN-13076 (nicotine dehydrogenase): (S)-nicotine + 2 an oxidized c-type cytochrome => N-methylmyosmine + 2 a reduced c-type cytochrome + 2 H+
